A lipid-related gene of Arabidopsis thaliana (LIPID MAPS Proteome Database).

Catalytic Activity: Dolichyl diphosphooligosaccharide + [protein]- L-asparagine = dolichyl diphosphate + a glycoprotein with the oligosaccharide chain attached by N-beta-D-glycosyl linkage to a protein L-asparagine.
Function: Essential subunit of the N-oligosaccharyl transferase (OST) complex which catalyzes the transfer of a high mannose oligosaccharide from a lipid-linked oligosaccharide donor to an asparagine residue within an Asn-X-Ser/Thr consensus motif in nascent polypeptide chains.
Pathway: Protein modification; protein glycosylation.
Similarity: Belongs to the DAD/OST2 family.
Subcellular Location: Endoplasmic reticulum membrane ; Multi-pass membrane protein .
Subunit: Component of the oligosaccharyltransferase (OST) complex.
GO function: dolichyl-diphosphooligosaccharide-protein glycotransferase activity (IEA)
GO process: protein glycosylation (IEA)
GO component: integral component of membrane (IEA); oligosaccharyltransferase complex (IEA)
Domains: DAD/Ost2

Name of this entry: DAD2, Defender against cell death 2 (Arabidopsis thaliana).